Pathway: biotin biosynthesis
Organism: Staphylococcus aureus (strain MW2)

Class: Cofactor biosynthesis

Sub-pathway: biotin from 7,8-diaminononanoate
Step 2 of 2: Biotin synthase, gene bioB (MW2348), UniProt Q7A018, EC 2.8.1.6
  (4R,5S)-dethiobiotin + (sulfur carrier)-SH + 2 reduced [2Fe-2S]-[ferredoxin] + 2 S-adenosyl-L-methionine = (sulfur carrier)-H + biotin + 2 5'-deoxyadenosine + 2 L-methionine + 2 oxidized [2Fe-2S]-[ferredoxin] [RHEA:22060]
  Cofactors: [4Fe-4S] cluster, [2Fe-2S] cluster
  Function: Catalyzes the conversion of dethiobiotin (DTB) to biotin by the insertion of a sulfur atom into dethiobiotin via a radical-based mechanism.
  Evidence for the pathway: by sequence model
